Ortholog: relaxin 1/2
KEGG ortholog K21998
Symbol: RLN1_2

Pathways:
* Neuroactive ligand-receptor interaction (map04080)
* Relaxin signaling pathway (map04926)

Functional classification:
* KEGG Orthology (KO) > Brite Hierarchies > Protein families: signaling and cellular processes > Cytokines and neuropeptides
* Cytokines and neuropeptides > Neuropeptides > GPCR binding

Genes in model organisms:
* Homo sapiens (human): RLN1, RLN2
* Mus musculus (house mouse): Rln1
* Rattus norvegicus (rat): Rln1

References:
* Hudson P et al. Relaxin gene expression in human ovaries and the predicted structure of a human preprorelaxin by analysis of cDNA clones. EMBO J 3:2333-9 (1984) PMID:6548702
